MNXR175843: RXN-10836.c

Reaction: a reduced two electron carrier (MNXM36) + hydroxymethylphosphonate (MNXM5787) = Formylphosphonate (MNXM7671) + Acceptor (MNXM8975)
Not balanced or not checked.

The same reaction in each source database:
- ModelSEED rxn21148 (RXN-10836.c): Hydroxymethylphosphonate + Donor-H2 = 5 H+ + Formylphosphonate + Acceptor
